Reaction: ATP (MNXM3) + dGMP (MNXM736654) = ADP (MNXM40333) + dGDP (MNXM436)
Mass and charge balanced.
Compounds:
- ATP (MNXM3; chebi:30616), C10H12N5O13P3, charge -4, SMILES NC1=NC=NC2=C1N=CN2[C@@H]1O[C@H](COP(=O)([O-])OP(=O)([O-])OP(=O)([O-])[O-])[C@@H](O)[C@H]1O
- dGMP (MNXM736654; chebi:57673), C10H12N5O7P, charge -2, SMILES NC1=NC2=C(N=CN2[C@H]2C[C@H](O)[C@@H](COP(=O)([O-])[O-])O2)C(=O)N1
- ADP (MNXM40333; chebi:456216), C10H12N5O10P2, charge -3, SMILES NC1=NC=NC2=C1N=CN2[C@@H]1O[C@H](COP(=O)([O-])OP(=O)([O-])[O-])[C@@H](O)[C@H]1O
- dGDP (MNXM436; chebi:58595), C10H12N5O10P2, charge -3, SMILES NC1=NC2=C(N=CN2[C@H]2C[C@H](O)[C@@H](COP(=O)([O-])OP(=O)([O-])[O-])O2)C(=O)N1

The same reaction in each source database:
- BiGG: ADP C10H12N5O10P2 + DGDP C10H12N5O10P2 = ATP C10H12N5O13P3 + DGMP C10H12N5O7P
- KEGG: ATP + dGMP <=> ADP + dGDP
- MetaCyc: ATP + dGMP <=> ADP + dGDP
- Rhea: dGMP + ATP = dGDP + ADP
- SABIO-RK: ATP + dGMP = ADP + dGDP
- ModelSEED: ATP + H+ + dGMP = ADP + dGDP
- VMH: ATP + dGMP => ADP + dGDP

Names: Deoxyguanylate kinase (dGMP:ATP); ATP:dGMP phosphotransferase; ATP:(d)NMP phosphotransferase; R02090; T2-induced deoxynucleotide kinase; dGMP phosphotransferase; deoxyguanylate kinase (dGMP:ATP); deoxyguanylatekinase-dGMP-ATP; dgmp kinase; GMKALT-RXN.d; rxn361_m; rxn361_v; (deoxy)nucleoside-phosphate kinase; guanylate kinase
EC numbers: 2.7.4.12 (T2-induced deoxynucleotide kinase); 2.7.4.13 ((deoxy)nucleoside-phosphate kinase); 2.7.4.8 (guanylate kinase)
Source identifiers: BiGG DGK1, BiGG DGK1er, KEGG R02090, MetaCyc GMKALT-RXN, Rhea 12697, SABIO-RK 303, ModelSEED rxn01509, ModelSEED rxn27917, ModelSEED rxn32936, ModelSEED rxn32939, VMH DGK1
MetaNetX MNXR153326
